# GSKIP-GSK3B-PRKAR2A complex

Organism: Homo sapiens
Source: CORUM
Cell line: HEK293 cells; A549 cells; HeLa cells
Purification: coimmunoprecipitation
Reference: PMID 27484798

A cytoplasmic destruction complex targets beta-catenin for degradation and thus prevents Wnt signaling. Wnt signals cause beta-catenin accumulation and translocation into the nucleus, where it induces Wnt target gene expression.GSKIP facilitates control of the beta-catenin stabilizing phosphorylation at Ser-675 by PKA.GSKIP directly binds GSK3beta and PKA. It controls the stability of beta-catenin and thus its transcriptional activity through facilitating its phosphorylation by the two kinases. GSK3beta phosphorylates Ser-33/Ser-37/Thr-41 in the cytoplasm and targets it for proteasomal degradation. The phosphorylation of Ser-675 by PKA stabilizes beta-catenin and enhances Wnt-induced signaling. GSKIP, regulatory RII alpha subunits of PKA, and HSP90 (as a control) were detected by Western blotting.

Subunits (3):
- PRKAR2A (protein kinase cAMP-dependent type II regulatory subunit alpha): cAMP-dependent protein kinase type II-alpha regulatory subunit
- GSK3B (glycogen synthase kinase 3 beta): Glycogen synthase kinase-3 beta
- GSKIP (GSK3B interacting protein): GSK3B-interacting protein

Synonyms: GSKIP-GSK3B-PKA(R2alpha) complex
Functions: protein phosphorylation; Wnt signaling pathway; regulation of canonical Wnt signaling pathway
